Vaga2014 - Cross-modularity between high osmolarity and mating pathways - logical model (BioModels MODEL1506260002)


Species
- DIG2_S225
- SSK1_S351
- y_STE18
- YPD1
- PTP2_S258
- NaCl
- STE11_S326
- GPD1_S24_S27
- GPA1_S199
- DIG1_S126_S127
- SHO1
- STE20_T511
- STE2r
- SKO1_T215
- SSK1_S193_S195
- STE20_T573
- STE2_S331
- DIG1_S272
- STE20_T170_T172
- HOT1_S153
- DIG1_S395
- STEcomplex
- SSK2_S53_S54_S57
- NBP2
- SLN1_S833
- HOG1_T174_Y176
- FUS3_T180
- STE20_T203_T207
- a
- b_STE4
- SKO1_S94_S108_T113
- STE20_S195
- STE20_S192
- STE50_S202
- STE12_S400
- HOG1_T174__Y176
- STE7
- PBS2_S248
- STE5
- PTC1
- DIG1_S272_T277_S279
- STE20_S196_T197
- FUS3_S177_T180_Y182
- PBS2_S269
- PBS2_S68

Logical rules
- DIG1_S126_S127: level 1 if FUS3_T180 < 1 or FUS3_S177_T180_Y182 < 1; otherwise 0
   inputs: FUS3_T180 (inhibits), FUS3_S177_T180_Y182 (inhibits)
- DIG1_S272: level 1 if FUS3_T180 < 1 or FUS3_S177_T180_Y182 < 1; otherwise 0
   inputs: FUS3_T180 (inhibits), FUS3_S177_T180_Y182 (inhibits)
- DIG1_S272_T277_S279: level 1 if FUS3_T180 < 1 or FUS3_S177_T180_Y182 < 1; otherwise 0
   inputs: FUS3_T180 (inhibits), FUS3_S177_T180_Y182 (inhibits)
- DIG1_S395: level 1 if FUS3_T180 < 1 or FUS3_S177_T180_Y182 < 1; otherwise 0
   inputs: FUS3_T180 (inhibits), FUS3_S177_T180_Y182 (inhibits)
- DIG2_S225: level 1 if FUS3_T180 < 1 or FUS3_S177_T180_Y182 < 1; otherwise 0
   inputs: FUS3_T180 (inhibits), FUS3_S177_T180_Y182 (inhibits)
- FUS3_S177_T180_Y182: level 1 if STE7 >= 1; otherwise 0
   inputs: STE7 (activates)
- FUS3_T180: level 1 if STE7 >= 1; otherwise 0
   inputs: STE7 (activates)
- GPA1_S199: level 1 if STE2r >= 1; otherwise 0
   inputs: STE2r (activates)
- GPD1_S24_S27: level 1 if HOT1_S153 >= 1; otherwise 0
   inputs: HOT1_S153 (activates)
- HOG1_T174_Y176: level 1 if PTC1 < 1 or PTP2_S258 < 1 or PBS2_S68 >= 1 or PBS2_S248 >= 1 or PBS2_S269 >= 1; otherwise 0
   inputs: PBS2_S68 (activates), PBS2_S248 (activates), PBS2_S269 (activates), PTC1 (inhibits), PTP2_S258 (inhibits)
- HOG1_T174__Y176: level 1 if PTC1 < 1 or PTP2_S258 < 1 or PBS2_S68 >= 1 or PBS2_S248 >= 1 or PBS2_S269 >= 1; otherwise 0
   inputs: PBS2_S68 (activates), PBS2_S248 (activates), PBS2_S269 (activates), PTC1 (inhibits), PTP2_S258 (inhibits)
- HOT1_S153: level 1 if HOG1_T174__Y176 >= 1 or HOG1_T174_Y176 >= 1; otherwise 0
   inputs: HOG1_T174__Y176 (activates), HOG1_T174_Y176 (activates)
- NBP2: level 1 if PBS2_S68 < 1 or PBS2_S248 < 1 or PBS2_S269 < 1; otherwise 0
   inputs: PBS2_S68 (inhibits), PBS2_S248 (inhibits), PBS2_S269 (inhibits)
- PBS2_S248: level 1 if STEcomplex >= 1 or SSK2_S53_S54_S57 >= 1; otherwise 0
   inputs: STEcomplex (activates), SSK2_S53_S54_S57 (activates)
- PBS2_S269: level 1 if STEcomplex >= 1 or SSK2_S53_S54_S57 >= 1; otherwise 0
   inputs: STEcomplex (activates), SSK2_S53_S54_S57 (activates)
- PBS2_S68: level 1 if STEcomplex >= 1 or SSK2_S53_S54_S57 >= 1; otherwise 0
   inputs: STEcomplex (activates), SSK2_S53_S54_S57 (activates)
- PTC1: level 1 if NBP2 >= 1; otherwise 0
   inputs: NBP2 (activates)
- PTP2_S258: level 1 if HOG1_T174__Y176 >= 1 or HOG1_T174_Y176 >= 1; otherwise 0
   inputs: HOG1_T174__Y176 (activates), HOG1_T174_Y176 (activates)
- SHO1: level 1 if NaCl >= 1; otherwise 0
   inputs: NaCl (activates)
- SKO1_S94_S108_T113: level 1 if HOG1_T174__Y176 >= 1 or HOG1_T174_Y176 >= 1; otherwise 0
   inputs: HOG1_T174__Y176 (activates), HOG1_T174_Y176 (activates)
- SKO1_T215: level 1 if HOG1_T174__Y176 >= 1 or HOG1_T174_Y176 >= 1; otherwise 0
   inputs: HOG1_T174__Y176 (activates), HOG1_T174_Y176 (activates)
- SLN1_S833: level 1 if NaCl < 1; otherwise 0
   inputs: NaCl (inhibits)
- SSK1_S193_S195: level 1 if YPD1 >= 1; otherwise 0
   inputs: YPD1 (activates)
- SSK1_S351: level 1 if YPD1 >= 1; otherwise 0
   inputs: YPD1 (activates)
- SSK2_S53_S54_S57: level 1 if SSK1_S351 < 1 or SSK1_S193_S195 < 1; otherwise 0
   inputs: SSK1_S351 (inhibits), SSK1_S193_S195 (inhibits)
- STE11_S326: level 1 if STE20_T511 >= 1 or STE20_T170_T172 >= 1 or STE20_S195 >= 1 or STE20_S192 >= 1 or STE20_T573 >= 1 or STE20_S196_T197 >= 1 or STE20_T203_T207 >= 1; otherwise 0
   inputs: STE20_T511 (activates), STE20_S195 (activates), STE20_S192 (activates), STE20_T573 (activates), STE20_T203_T207 (activates), STE20_S196_T197 (activates), STE20_T170_T172 (activates)
- STE12_S400: level 1 if DIG2_S225 < 1 or DIG1_S395 < 1 or DIG1_S272_T277_S279 < 1 or DIG1_S272 < 1 or FUS3_T180 >= 1 or DIG1_S126_S127 < 1 or FUS3_S177_T180_Y182 >= 1; otherwise 0
   inputs: FUS3_T180 (activates), FUS3_S177_T180_Y182 (activates), DIG2_S225 (inhibits), DIG1_S126_S127 (inhibits), DIG1_S272_T277_S279 (inhibits), DIG1_S395 (inhibits), DIG1_S272 (inhibits)
- STE20_S192: level 1 if SHO1 >= 1 or b_STE4 >= 1; otherwise 0
   inputs: SHO1 (activates), b_STE4 (activates)
- STE20_S195: level 1 if SHO1 >= 1 or b_STE4 >= 1; otherwise 0
   inputs: SHO1 (activates), b_STE4 (activates)
- STE20_S196_T197: level 1 if SHO1 >= 1 or b_STE4 >= 1; otherwise 0
   inputs: SHO1 (activates), b_STE4 (activates)
- STE20_T170_T172: level 1 if SHO1 >= 1 or b_STE4 >= 1; otherwise 0
   inputs: SHO1 (activates), b_STE4 (activates)
- STE20_T203_T207: level 1 if SHO1 >= 1 or b_STE4 >= 1; otherwise 0
   inputs: SHO1 (activates), b_STE4 (activates)
- STE20_T511: level 1 if SHO1 >= 1 or b_STE4 >= 1; otherwise 0
   inputs: SHO1 (activates), b_STE4 (activates)
- STE20_T573: level 1 if SHO1 >= 1 or b_STE4 >= 1; otherwise 0
   inputs: SHO1 (activates), b_STE4 (activates)
- STE2_S331: level 1 if STE2r >= 1; otherwise 0
   inputs: STE2r (activates)
- STE2r: level 1 if a >= 1 or STE2_S331 < 1; otherwise 0
   inputs: a (activates), STE2_S331 (inhibits)
- STE5: level 1 if STEcomplex >= 1 or b_STE4 >= 1; otherwise 0
   inputs: STEcomplex (activates), b_STE4 (activates)
- STE50_S202: level 1 if STE20_T511 >= 1 or STE20_T170_T172 >= 1 or STE20_S195 >= 1 or STE20_S192 >= 1 or STE20_T573 >= 1 or STE20_S196_T197 >= 1 or STE20_T203_T207 >= 1; otherwise 0
   inputs: STE20_T511 (activates), STE20_S195 (activates), STE20_S192 (activates), STE20_T573 (activates), STE20_T203_T207 (activates), STE20_S196_T197 (activates), STE20_T170_T172 (activates)
- STE7: level 1 if STE5 >= 1; otherwise 0
   inputs: STE5 (activates)
- STEcomplex: level 1 if STE11_S326 >= 1 and STE50_S202 >= 1; otherwise 0
   inputs: STE11_S326 (activates), STE50_S202 (activates)
- YPD1: level 1 if SLN1_S833 >= 1; otherwise 0
   inputs: SLN1_S833 (activates)
- b_STE4: level 1 if y_STE18 >= 1; otherwise 0
   inputs: y_STE18 (activates)
- y_STE18: level 1 if GPA1_S199 >= 1; otherwise 0
   inputs: GPA1_S199 (activates)